Kinetic measurements of one enzymatic reaction
Bacteroides fragilis: alpha-galactosidase (EC 3.2.1.22), glaA (Q5L7M8). Source: Identification of a GH110 subfamily of alpha 1,3-galactosidases: novel enzymes for removal of the alpha 3Gal xenotransplantation antigen (PMID 18227066).
  - forward direction
  values for wildtype BfGal110A, pH 6.8, 26.0 °C: kcat/Km(Gal-alpha1->3(Fuc-alpha1->2)Gal) 6.5e+04 M^-1 s^-1
  values for wildtype BfGal110B, pH 6.8, 26.0 °C: kcat/Km(Gal-alpha1->3(Fuc-alpha1->2)Gal) 8.4e+04 M^-1 s^-1
Bacteroides fragilis: alpha-galactosidase (EC 3.2.1.22), glaB (Q5LGZ8). Source: Identification of a GH110 subfamily of alpha 1,3-galactosidases: novel enzymes for removal of the alpha 3Gal xenotransplantation antigen (PMID 18227066).
  - forward direction
  values for wildtype BfGal110A, pH 6.8, 26.0 °C: kcat/Km(Gal-alpha1->3(Fuc-alpha1->2)Gal) 6.5e+04 M^-1 s^-1
  values for wildtype BfGal110B, pH 6.8, 26.0 °C: kcat/Km(Gal-alpha1->3(Fuc-alpha1->2)Gal) 8.4e+04 M^-1 s^-1

Reaction: H2O + Gal-alpha1->3(Fuc-alpha1->2)Gal <-> beta-D-Galactose + Fucosyl-alpha1->2-galactose (SABIO-RK)